MNXR168085: reaction in the MetaNetX namespace

Reaction: (2E)-hexadecenoyl-[ACP] + NADPH = hexadecanoyl-[ACP] + NADP(+)
Not balanced or not checked.
Compounds:
- (2E)-hexadecenoyl-[ACP] (MNXM1091261; rheaG:9651)
- NADPH (MNXM738702; chebi:57783), C21H26N7O17P3, charge -4, SMILES NC(=O)C1=CN([C@@H]2O[C@H](COP(=O)([O-])OP(=O)([O-])OC[C@H]3O[C@@H](N4C=NC5=C4N=CN=C5N)[C@H](OP(=O)([O-])[O-])[C@@H]3O)[C@@H](O)[C@H]2O)C=CC1
- hexadecanoyl-[ACP] (MNXM1091262; rheaG:9652)
- NADP(+) (MNXM5; chebi:58349), C21H25N7O17P3, charge -3, SMILES NC(=O)C1=CC=C[N+]([C@@H]2O[C@H](COP(=O)([O-])OP(=O)([O-])OC[C@H]3O[C@@H](N4C=NC5=C4N=CN=C5N)[C@H](OP(=O)([O-])[O-])[C@@H]3O)[C@@H](O)[C@H]2O)=C1

The same reaction in each source database:
- Rhea 41912: (2E)-hexadecenoyl-[ACP] + NADPH + H(+) = hexadecanoyl-[ACP] + NADP(+)
